EC 1.17.1.8, 4-hydroxy-tetrahydrodipicolinate reductase (SABIO-RK enzyme)
Other names: EC Classification 1.17.1.8
Class: Oxidoreductases > Acting on -CH(2) groups > With NAD(+) or NADP(+) as acceptor

Reactions measured:
- NAD+ + 2,3,4,5-Tetrahydrodipicolinate <-> NADH + H+ + L-2,3-Dihydrodipicolinate
- NADP+ + 2,3,4,5-Tetrahydrodipicolinate <-> H+ + NADPH + L-2,3-Dihydrodipicolinate
- H+ + L-2,3-Dihydrodipicolinate + alpha-NADPH <-> 2,3,4,5-Tetrahydrodipicolinate + alpha-NADP+
- H+ + L-2,3-Dihydrodipicolinate + NHDPH <-> 2,3,4,5-Tetrahydrodipicolinate + NHDP+
- H+ + L-2,3-Dihydrodipicolinate + Reduced 3-acetylpyridine adenine dinucleotide phosphate <-> 2,3,4,5-Tetrahydrodipicolinate + 3-Acetylpyridine adenine dinucleotide phosphate
- H+ + L-2,3-Dihydrodipicolinate + 3'-NADPH <-> 2,3,4,5-Tetrahydrodipicolinate + 3'-NADP+
- H+ + L-2,3-Dihydrodipicolinate + thio-NADPH <-> 2,3,4,5-Tetrahydrodipicolinate + thio-NADP+
- H+ + L-2,3-Dihydrodipicolinate + 2',3'-Cyclic NADPH <-> 2,3,4,5-Tetrahydrodipicolinate + 2',3'-Cyclic NADP
- NADPH + DHPR <-> Enzyme-NADPH complex
- NADH + DHPR <-> Enzyme-NADH complex